MNXR136690: reaction in the MetaNetX namespace

Reaction: CO2 + hydrogen cyanide = glycine
Not balanced or not checked.
Compounds:
- CO2 (MNXM13; chebi:16526), CO2, charge 0, SMILES O=C=O
- hydrogen cyanide (MNXM727657; chebi:18407), CHN, charge 0, SMILES [H]C#N
- glycine (MNXM29; chebi:57305), C2H5NO2, charge 0, SMILES [NH3+]CC(=O)[O-]

The same reaction in each source database:
- ModelSEED rxn11546: Glycine = CO2 + 4 H+ + HCN
